# DCAF1
Organism: Homo sapiens

Complexes listed under this subunit:
1. DCAF1 x2 [PDB; PDB:9bhs, PDB:9bhr, PDB:4pxw, PDB:9d4e, PDB:6n45, PDB:7ufv, PDB:8f8e, PDB:9ply]